Curated chemical-gene interactions, Comparative Toxicogenomics Database
Organism: Homo sapiens

The compound results in decreased activity of protein:
- PARP1 (PMID 15486061)

Interactions in context:
- the compound inhibits the reaction [phytosphingosine affects the localization of AIFM1 protein] (PMID 15486061)
- the compound inhibits the reaction [[Arsenic Trioxide co-treated with phytosphingosine] results in increased localization of BAX protein] (PMID 17237268)
- the compound inhibits the reaction [[Arsenic Trioxide co-treated with phytosphingosine] results in increased activity of CASP3 protein] (PMID 17237268)
- the compound inhibits the reaction [[Arsenic Trioxide co-treated with phytosphingosine] results in increased activity of CASP9 protein] (PMID 17237268)
- the compound inhibits the reaction [[Lipopolysaccharides co-treated with IFNG protein] results in increased expression of PARP1 protein] (PMID 23011206)
- the compound inhibits the reaction [[Arsenic Trioxide co-treated with phytosphingosine] results in increased phosphorylation of MAPK14 protein] (PMID 17237268)
- the compound inhibits the reaction [[Arsenic Trioxide co-treated with phytosphingosine] results in increased activity of PARP1 protein] (PMID 17237268)

Effects on cell and tissue processes:
- the compound inhibits the reaction [[Arsenic Trioxide co-treated with phytosphingosine] results in increased apoptotic process], in U937 Cells (PMID 17237268)
- the compound inhibits the reaction [Hydrogen Peroxide results in increased cell death], in Neurons, Cell Line, Tumor (PMID 30625984)
- the compound inhibits the reaction [TRPM2 protein promotes the reaction [Hydrogen Peroxide results in increased cell death]], in Neurons, Cell Line, Tumor (PMID 30625984)
- the compound inhibits the reaction [Buthionine Sulfoximine results in decreased cellular metabolic process], in Brain, Cell Line, Tumor (PMID 18627028)
- the compound inhibits the reaction [diethyl maleate results in decreased cellular metabolic process], in Brain, Cell Line, Tumor (PMID 18627028)
- the compound inhibits the reaction [[Lipopolysaccharides co-treated with IFNG protein] results in increased cellular nitrogen compound metabolic process], in Microglia, Cell Line, Tumor (PMID 23011206)
- the compound inhibits the reaction [[[Lipopolysaccharides co-treated with IFNG protein] results in increased cellular nitrogen compound metabolic process] which results in increased abundance of Nitrites], in Microglia, Cell Line, Tumor (PMID 23011206)
- the compound inhibits the reaction [[Lipopolysaccharides co-treated with IFNG protein] results in increased negative regulation of cell population proliferation], in Microglia, Cell Line, Tumor (PMID 23011206)
- the compound inhibits the reaction [[Lipopolysaccharides co-treated with IFNG protein] results in increased positive regulation of cytolysis], in Microglia, Cell Line, Tumor (PMID 23011206)
- the compound inhibits the reaction [[Arsenic Trioxide co-treated with phytosphingosine] results in decreased regulation of mitochondrial membrane potential], in U937 Cells (PMID 17237268)

Compound: 3,4-dihydro-5-(4-(1-piperidinyl)butoxy)-1(2H)-isoquinolinone (MeSH C108729)
